Organism: Synechocystis sp. (strain ATCC 27184 / PCC 6803 / Kazusa)

Member: GTP 3',8-cyclase, gene moaA (slr0901), UniProt Q55369, EC 4.1.99.22
  GTP + AH2 + S-adenosyl-L-methionine = (8S)-3',8-cyclo-7,8-dihydroguanosine 5'-triphosphate + 5'-deoxyadenosine + L-methionine + A + H(+) [RHEA:49576]
  Cofactors: [4Fe-4S] cluster
  Function: Catalyzes the cyclization of GTP to (8S)-3',8-cyclo-7,8-dihydroguanosine 5'-triphosphate.
  Evidence for the pathway: by sequence model
Member: Molybdenum cofactor biosynthesis bifunctional protein, gene moaC/mobA (slr0902), UniProt Q55370, EC 4.6.1.17, 2.7.7.77
  Mo-molybdopterin + GTP + H(+) = Mo-molybdopterin guanine dinucleotide + diphosphate [RHEA:34243]
  (8S)-3',8-cyclo-7,8-dihydroguanosine 5'-triphosphate = cyclic pyranopterin phosphate + diphosphate [RHEA:49580]
  Cofactors: Mg(2+)
  Location: Cytoplasm
  Function: Catalyzes the conversion of (8S)-3',8-cyclo-7,8-dihydroguanosine 5'-triphosphate to cyclic pyranopterin monophosphate (cPMP).
  Function: Transfers a GMP moiety from GTP to Mo-molybdopterin (Mo-MPT) cofactor (Moco or molybdenum cofactor) to form Mo-molybdopterin guanine dinucleotide (Mo-MGD) cofactor.
Member: Molybdopterin molybdenumtransferase, gene moeA (slr0900), UniProt Q55368, EC 2.10.1.1
  adenylyl-molybdopterin + molybdate = Mo-molybdopterin + AMP + H(+) [RHEA:35047]
  Cofactors: Mg(2+)
  Function: Catalyzes the insertion of molybdate into adenylated molybdopterin with the concomitant release of AMP.

Pathway: molybdopterin biosynthesis (cofactor biosynthesis) in Synechocystis sp. (strain ATCC 27184 / PCC 6803 / Kazusa).
